Reaction: (S)-malate (MNXM1107192) [side 1] + oxaloacetate (MNXM46) [side 2] = (S)-malate (MNXM1107192) [side 2] + oxaloacetate (MNXM46) [side 1]
Mass and charge balanced. Transport between compartments.
Compounds:
- (S)-malate (MNXM1107192; chebi:15589), C4H4O5, charge -2, SMILES O=C([O-])C[C@H](O)C(=O)[O-]
- oxaloacetate (MNXM46; chebi:16452), C4H2O5, charge -2, SMILES O=C([O-])CC(=O)C(=O)[O-]

The same reaction in each source database:
- BiGG: L-Malate [cytosol] + Oxaloacetate [chloroplast] = Oxaloacetate [cytosol] + L-Malate [chloroplast]
- BiGG: L-Malate [cytosol] + Oxaloacetate [mitochondrion] = Oxaloacetate [cytosol] + L-Malate [mitochondrion]
- BiGG: L-Malate [cytosol] + Oxaloacetate [peroxisome] = Oxaloacetate [cytosol] + L-Malate [peroxisome]
- ModelSEED: Oxaloacetate [inside] + L-Malate [outside] = Oxaloacetate [outside] + L-Malate [inside]
- ModelSEED: Oxaloacetate [outside] + L-Malate [inside] = Oxaloacetate [inside] + L-Malate [outside]
- VMH: Oxaloacetate [cytosol] + L-malate [mitochondrion] => L-malate [cytosol] + Oxaloacetate [mitochondrion]

Names: Malate/oxaloacetate shuttle, chloroplast; Dicarboxylate/tricarboxylate carrier (mal:oaa), mitochondrial; Malateoxaloacetate shuttle; malate/oxaloacetate shuttle; MALOAAtp; JM_Cre_572; JM_Cre_619

Source identifiers: BiGG MALOAAth, BiGG MALOAAtm, BiGG MALOAAtp, ModelSEED rxn09836, ModelSEED rxn34089, ModelSEED rxn34090, VMH MALOAtm
MetaNetX MNXR101346
